MNXR107981: formate:ferricytochrome-b1 oxidoreductase

Reaction: 2 ferricytochrome b1 + formate = 2 ferrocytochrome b1 + CO2
Not balanced or not checked.
EC numbers: 1.2.2.1 (formate dehydrogenase (cytochrome))

The same reaction in each source database:
- KEGG R03146 (formate:ferricytochrome-b1 oxidoreductase): Formate + 2 Ferricytochrome b1 <=> CO2 + 2 Ferrocytochrome b1 + 2 H+
- ModelSEED rxn11978 (Formate:ferricytochrome-b1 oxidoreductase; R03146): Formate + 2 Ferricytochrome b1 = CO2 + H+ + 2 Ferrocytochrome b1
